interferon regulatory factor 2
KEGG ortholog K10153
Symbol: IRF2

## Functional classification
* KEGG Orthology (KO) > Brite Hierarchies > Protein families: genetic information processing > Transcription factors
* Transcription factors > Eukaryotic type > Helix-turn-helix > Tryptophan clusters interferon-regulating factors

## Genes in model organisms
* Homo sapiens (human): IRF2
* Mus musculus (house mouse): Irf2
* Rattus norvegicus (rat): Irf2
* Danio rerio (zebrafish): irf2a, irf2b

## References
* Itoh S et al. Sequence of a cDNA coding for human IRF-2. Nucleic Acids Res 17:8372 (1989) PMID:2813069
* Oshima S et al. Interferon regulatory factor 1 (IRF-1) and IRF-2 distinctively up-regulate gene expression and production of interleukin-7 in human intestinal epithelial cells. Mol Cell Biol 24:6298-310 (2004) doi:10.1128/MCB.24.14.6298-6310.2004
